Caption: Strategies for increasing the robustness of synthetic methylotrophic cell factories. (A) Enzyme scaffolding via modular interaction domains. The SH3 domain from the adaptor protein CRK and its cognate ligand (sSH3lig) were used to colocalize MDH with HPS and PHI, assembling a synthetic enzyme complex that enhanced in vitro methanol consumption. (B) Fusion protein strategy using flexible peptide linkers. Construction of bifunctional enzymes with (GGGGS)3 or (GGGGS)6 linkers tethered MDH to HPS and PHI, resulting in improved catalytic efficiency and increased methanol-to-fructose-6-phosphate conversion. (C) Compartmentalization engineering in O. polymorpha via overexpression of DAS enhanced formaldehyde detoxification and methanol assimilation. (D) Schematic overview of the ALE pipeline. The ALE process combines rational design and long-term cultivation under selective pressure to drive the emergence of beneficial mutations. Evolved clones are isolated and analyzed by genome sequencing to identify adaptive features that underpin improved methanol utilization and stress tolerance. (E) Reprogramming glucotrophic E. coli toward synthetic methylotrophy. (F) Reprogramming glucotrophic S. cerevisiae toward synthetic methylotrophy. Abbreviation: HPS: hexulose-6-phosphate synthase; PHI: phosphohexose isomerase; DHA: dihydroxyacetone; G3P: glycerol-3-phosphate; Xu5P: xylulose-5-phosphate; R5P: ribose-5-phosphate; F6P: fructose-6-phosphate; FBP: fructose-1,6-bisphosphate; E4P: erythrose-4-phosphate; S7P: sedoheptulose-7-phosphate; DAS: dihydroxyacetone synthase; ED: Entner-Doudoroff pathway; RuMP: ribulose monophosphate pathway; XuMP: xylulose monophosphate pathway
Paper: Advances in synthetic biology for engineering methylotrophic microbial cell factories. Liang Guo, et al. J Bacteriol. 2026 Mar;208(3). PMC13001265, F7
Pathway figure: Strategies for increasing the robustness of synthetic methylotrophic cell factories
